RHEA:59812: N-terminal glycyl-[protein] + hexadecanoyl-CoA = N-terminal N(6)-hexadecanoylglycyl-[protein] + CoA + H(+)

Left side:
- N-terminal glycyl-[protein]: GENERIC:12666; reactive part a N-terminal Gly residue (CHEBI:64723)
- hexadecanoyl-CoA [palmitoyl-CoA(4−)]: CHEBI:57379; formula C37H62N7O17P3S, charge -4; SMILES CCCCCCCCCCCCCCCC(=O)SCCNC(=O)CCNC(=O)[C@H](O)C(C)(C)COP(=O)([O-])OP(=O)([O-])OC[C@H]1O[C@@H](n2cnc3c(N)ncnc32)[C@H](O)[C@@H]1OP(=O)([O-])[O-]
Right side:
- N-terminal N(6)-hexadecanoylglycyl-[protein]: GENERIC:15448; reactive part N-terminal N-hexadecanoylglycyl residue (CHEBI:143223)
- CoA [coenzyme A(4−)]: CHEBI:57287; formula C21H32N7O16P3S, charge -4; SMILES CC(C)(COP(=O)([O-])OP(=O)([O-])OC[C@H]1O[C@@H](n2cnc3c(N)ncnc32)[C@H](O)[C@@H]1OP(=O)([O-])[O-])[C@@H](O)C(=O)NCCC(=O)NCCS
- H(+) [hydron]: CHEBI:15378; formula H, charge 1; SMILES [H+]
Reaction SMILES (left to right): *C(=O)C[NH3+].CCCCCCCCCCCCCCCC(=O)SCCNC(=O)CCNC(=O)[C@H](O)C(C)(C)COP(=O)([O-])OP(=O)([O-])OC[C@H]1O[C@@H](N2C=NC3=C2N=CN=C3N)[C@H](O)[C@@H]1OP(=O)([O-])[O-]>>*C(=O)CNC(=O)CCCCCCCCCCCCCCC.CC(C)(COP(=O)([O-])OP(=O)([O-])OC[C@H]1O[C@@H](N2C=NC3=C2N=CN=C3N)[C@H](O)[C@@H]1OP(=O)([O-])[O-])[C@@H](O)C(=O)NCCC(=O)NCCS.[H+]
Status: approved, chemically balanced.

Literature: PMID:12574119
